Olfr688 (MGI:MGI:3030522)
Organism: Mus musculus
Type: Gene Ontology causal activity model

Annotated activities:
- Or56b34 acts causally upstream of or within sensory perception of smell [sequence alignment: PMID 14611657]
- Or56b34 acts causally upstream of or within G protein-coupled receptor signaling pathway [sequence alignment: PMID 14611657]
- Or56b34 has olfactory receptor activity [sequence alignment: PMID 14611657]
Other statements:
- Or56b34 (located in membrane) [sequence alignment: PMID 14611657]